glucosinolate biosynthesis from tyrosine

Organisms with evidence: Triglochin maritima, Sorghum bicolor, Sinapis alba
Source: MetaCyc
The source copy stores no step order; order and directions below are inferred from shared metabolites.

Reactions in order:
1. L-tyrosine + oxygen + a reduced [NADPH-hemoprotein reductase] => N-hydroxy-L-tyrosine + H2O + an oxidized [NADPH-hemoprotein reductase] + H+ (EC 1.14.13.41; TYROSINE-N-MONOOXYGENASE-RXN)
   enzyme: L-tyrosine NADPH:oxygen oxidoreductase (N-hydroxylating) [Triglochin maritima], encoded by CYP79E2 (Q9M7B9); inhibited by tetcyclacis
   enzyme: tyrosine N-monooxygenase [Triglochin maritima], encoded by CYP79E1 (Q9M7C0)
   enzyme: tyrosine N-monooxygenase [Sorghum bicolor], encoded by CYP79A1 (Q43135); located in membrane
   enzyme: tyrosine N-monooxygenase [Sinapis alba], encoded by CYP79B1 (O81345)
2. N-hydroxy-L-tyrosine + oxygen + a reduced [NADPH-hemoprotein reductase] => N,N-dihydroxy-L-tyrosine + an oxidized [NADPH-hemoprotein reductase] + H2O (EC 1.14.13.41; RXN-7748)
   enzyme: N-hydroxy-L-tyrosine NADPH: oxygen oxidoreductase (N-hydroxylating) [Triglochin maritima], encoded by CYP79E1 (Q9M7C0); inhibited by tetcyclacis
   enzyme: tyrosine N-monooxygenase [Triglochin maritima], encoded by CYP79E2 (Q9M7B9)
   enzyme: tyrosine N-monooxygenase [Sorghum bicolor], encoded by CYP79A1 (Q43135); located in membrane
   enzyme: tyrosine N-monooxygenase [Sinapis alba], encoded by CYP79B1 (O81345)
3. N,N-dihydroxy-L-tyrosine + H+ => (E)-(4-hydroxyphenyl)acetaldehyde oxime + CO2 + H2O (EC 1.14.13.41; RXN-7749)
   enzyme: N,N-dihydroxy-L-tyrosine carboxy-lyase [Triglochin maritima], encoded by CYP79E1 (Q9M7C0), CYP79E2 (Q9M7B9)
   enzyme: N,N-dihydroxy-L-tyrosine carboxy-lyase [Sorghum bicolor], encoded by CYP79A1 (Q43135); located in membrane
   enzyme: N,N-dihydroxy-L-tyrosine carboxy-lyase [Sinapis alba], encoded by CYP79B1 (O81345)
4. (E)-(4-hydroxyphenyl)acetaldehyde oxime + oxygen + a reduced [NADPH-hemoprotein reductase] => 1-aci-nitro-2-(4-hydroxyphenyl)ethane + an oxidized [NADPH-hemoprotein reductase] + H2O (RXN-18756)
   no enzyme is linked to this step in the database
5. 1-aci-nitro-2-(4-hydroxyphenyl)ethane + glutathione => (E)-1-(glutathion-S-yl)-N-hydroxy-2-(4-hydroxyphenyl)ethan-1-imine + H2O (RXN-18757; spontaneous)
6. (E)-1-(glutathion-S-yl)-N-hydroxy-2-(4-hydroxyphenyl)ethan-1-imine + H2O => (E)-1-(L-cysteinylglycin-S-yl)-N-hydroxy-2-(4-hydroxyphenyl)ethan-1-imine + L-glutamate (EC 3.4.19.16; RXN-18759)
   no enzyme is linked to this step in the database
7. (E)-1-(L-cysteinylglycin-S-yl)-N-hydroxy-2-(4-hydroxyphenyl)ethan-1-imine + H2O => (E)-1-(L-cystein-S-yl)-N-hydroxy-2-(4-hydroxyphenyl)ethan-1-imine + glycine (EC 3.4.13.23; RXN-19595)
   no enzyme is linked to this step in the database
8. (E)-1-(L-cystein-S-yl)-N-hydroxy-2-(4-hydroxyphenyl)ethan-1-imine + H2O => (Z)-N-hydroxy-2-(4-hydroxyphenyl)acetimidothioate + pyruvate + ammonium + H+ (EC 4.4.1.13; RXN-19596)
   no enzyme is linked to this step in the database
9. (E)-1-(L-cysteinylglycin-S-yl)-N-hydroxy-2-(4-hydroxyphenyl)ethan-1-imine + H2O => (Z)-N-hydroxy-2-(4-hydroxyphenyl)acetimidothioate + L-seryl-glycine + H+ (EC 4.4.1.M2; RXN-18760)
   no enzyme is linked to this step in the database
   follows step 6
10. UDP-α-D-glucose + (Z)-N-hydroxy-2-(4-hydroxyphenyl)acetimidothioate => desulfosinalbin + UDP (EC 2.4.1.195; RXN-18761)
   no enzyme is linked to this step in the database
   follows step 8
11. 3'-phosphoadenylyl-sulfate + desulfosinalbin => adenosine 3',5'-bisphosphate + sinalbin + H+ (EC 2.8.2.24; RXN-18762)
   no enzyme is linked to this step in the database

Genes (4): CYP79E2, CYP79E1, CYP79A1, CYP79B1

Identifier: PWY-7901
Pathway class: Glucosinolate Biosynthesis
Expected taxonomic range: Brassicales
